Reaction: H2O + O2 + N-Methyl-L-tryptophan <-> L-Tryptophan + H2O2 + Formaldehyde (SABIO-RK)
MetaNetX Reaction: MNXR145728
Rhea Reaction: 28007
MetaCyc Reaction: RXN0-301

Escherichia coli: With oxygen as acceptor (EC 1.5.3), solA (P40874). Source: pH and kinetic isotope effects on sarcosine oxidation by N-methyltryptophan oxidase (PMID 15723552).
  N-Methyl-L-tryptophan + H2O + O2 => H2O2 + L-Tryptophan + Formaldehyde; rate law Michaelis-Menten; pH 8, 25 °C; kcat 19.83 ± 0.8333 s^-1, kcat/Km(N-Methyl-L-tryptophan) 7.833e+04 ± 3333 M^-1 s^-1, Km(N-Methyl-L-tryptophan) 0.00025 ± 2e-05 M